(E)-caffeate + 2 malonyl-CoA + ATP + H(+) = hispidin + AMP + 2 CO2 + diphosphate + 2 CoA
Rhea reaction RHEA:71123

Left side:
- (E)-caffeate [trans-caffeate]: CHEBI:57770; formula C9H7O4, charge -1; SMILES O=C([O-])/C=C/c1ccc(O)c(O)c1
- ATP [ATP(4−)]: CHEBI:30616; formula C10H12N5O13P3, charge -4; SMILES Nc1ncnc2c1ncn2[C@@H]1O[C@H](COP(=O)([O-])OP(=O)([O-])OP(=O)([O-])[O-])[C@@H](O)[C@H]1O
- H(+) [hydron]: CHEBI:15378; formula H, charge 1; SMILES [H+]
- 2 x malonyl-CoA [malonyl-CoA(5−)]: CHEBI:57384; formula C24H33N7O19P3S, charge -5; SMILES CC(C)(COP(=O)([O-])OP(=O)([O-])OC[C@H]1O[C@@H](n2cnc3c(N)ncnc32)[C@H](O)[C@@H]1OP(=O)([O-])[O-])[C@@H](O)C(=O)NCCC(=O)NCCSC(=O)CC(=O)[O-]
Right side:
- hispidin [hispidin(1−)]: CHEBI:190288; formula C13H9O5, charge -1; SMILES O=c1cc([O-])cc(/C=C/c2ccc(O)c(O)c2)o1
- AMP [adenosine 5'-monophosphate(2−)]: CHEBI:456215; formula C10H12N5O7P, charge -2; SMILES Nc1ncnc2c1ncn2[C@@H]1O[C@H](COP(=O)([O-])[O-])[C@@H](O)[C@H]1O
- diphosphate [diphosphate(3−)]: CHEBI:33019; formula HO7P2, charge -3; SMILES O=P([O-])([O-])OP(=O)([O-])O
- 2 x CO2 [carbon dioxide]: CHEBI:16526; formula CO2, charge 0; SMILES O=C=O
- 2 x CoA [coenzyme A(4−)]: CHEBI:57287; formula C21H32N7O16P3S, charge -4; SMILES CC(C)(COP(=O)([O-])OP(=O)([O-])OC[C@H]1O[C@@H](n2cnc3c(N)ncnc32)[C@H](O)[C@@H]1OP(=O)([O-])[O-])[C@@H](O)C(=O)NCCC(=O)NCCS
Reaction SMILES (left to right): O=C([O-])/C=C/C1=CC(O)=C(O)C=C1.CC(C)(COP(=O)([O-])OP(=O)([O-])OC[C@H]1O[C@@H](N2C=NC3=C2N=CN=C3N)[C@H](O)[C@@H]1OP(=O)([O-])[O-])[C@@H](O)C(=O)NCCC(=O)NCCSC(=O)CC(=O)[O-].CC(C)(COP(=O)([O-])OP(=O)([O-])OC[C@H]1O[C@@H](N2C=NC3=C2N=CN=C3N)[C@H](O)[C@@H]1OP(=O)([O-])[O-])[C@@H](O)C(=O)NCCC(=O)NCCSC(=O)CC(=O)[O-].NC1=NC=NC2=C1N=CN2[C@@H]1O[C@H](COP(=O)([O-])OP(=O)([O-])OP(=O)([O-])[O-])[C@@H](O)[C@H]1O.[H+]>>O=C1C=C([O-])C=C(/C=C/C2=CC(O)=C(O)C=C2)O1.NC1=NC=NC2=C1N=CN2[C@@H]1O[C@H](COP(=O)([O-])[O-])[C@@H](O)[C@H]1O.O=C=O.O=C=O.O=P([O-])([O-])OP(=O)([O-])O.CC(C)(COP(=O)([O-])OP(=O)([O-])OC[C@H]1O[C@@H](N2C=NC3=C2N=CN=C3N)[C@H](O)[C@@H]1OP(=O)([O-])[O-])[C@@H](O)C(=O)NCCC(=O)NCCS.CC(C)(COP(=O)([O-])OP(=O)([O-])OC[C@H]1O[C@@H](N2C=NC3=C2N=CN=C3N)[C@H](O)[C@@H]1OP(=O)([O-])[O-])[C@@H](O)C(=O)NCCC(=O)NCCS
Status: approved, chemically balanced.

Enzymes curated in Swiss-Prot (1 proteins, 1 organisms):
- Neonothopanus nambi (Agaricus nambi): hisps, Hispidin synthase (A0A3G9K3K9; physiological direction left-to-right; experimental; PMID:30478037)

Literature: PMID:30478037
